Pathway figure: Selected pathways from enriched injured (EI) versus non-enriched (i.e., STD housed) injured (NI): demonstrating calcium signaling importance
Paper: The Effect of Environmental Enrichment on Substantia Nigra Gene Expression after Traumatic Brain Injury in Rats. Samuel S. Shin, et al. J Neurotrauma. 2013 Feb 15;30(4):259-270. PMC3579325, F3
Candidate Homo sapiens genes, from OCR of the figure and alias matching: CAV2, BCR, PAK2, DAO

Caption: Selected pathways from enriched injured (EI) versus non-enriched (i.e., STD housed) injured (NI): demonstrating calcium signaling importance. Calcium signaling pathway (a). Upregulation of calcineurin (CaN), calcium/calmodulin dependent protein kinase II (CaMK), and protein kinase c (PKC) is shown. There are downstream contributions to multiple functions such as apoptosis, MAPK signaling, and phosphatidylinositol signaling. The same components are also affected in the long-term potentiation pathways (b).
